Relations of Homo sapiens OCM2 in Comparative Toxicogenomics Database, through Pathway Commons

OCM2 is affected by Lactic Acid [PMID 30851411]; benzo[a]pyrene [PMID 27901495]; cadmium atom [PMID 24376830]; folic acid [PMID 21867686]; valproic acid [PMID 29154799].